# malonyl-CoA decarboxylase
EC 4.1.1.9
Class: Lyases > Carbon-carbon lyases > Carboxy-lyases
Systematic name: malonyl-CoA carboxy-lyase (acetyl-CoA-forming)
Also called: malonyl coenzyme A decarboxylase; malonyl-CoA carboxy-lyase

## Reaction
malonyl-CoA = acetyl-CoA + CO2

## Reactions in KEGG
Methylmalonyl-CoA <=> Propanoyl-CoA + CO2 (R05373)
Malonyl-CoA <=> Acetyl-CoA + CO2 (R00233)

## Substrates
malonyl-CoA

## Products
acetyl-CoA; CO2

## Pathways
beta-Alanine metabolism (map00410)
Propanoate metabolism (map00640)
Metabolic pathways (map01100)

## Comment
Specific for malonyl-CoA. The enzyme from Pseudomonas ovalis also catalyses the reaction of EC 2.8.3.3 malonate CoA-transferase.

## Orthologs
malonyl-CoA decarboxylase (MLYCD, K01578): human MLYCD; Arabidopsis AT4G04320

## History
EC 4.1.1.9 created 1961, deleted 1972, reinstated 1978

## References
Buckner JS et al. Purification and properties of malonyl-coenzyme A decarboxylase, a regulatory enzyme from the uropygial gland of goose. Arch Biochem Biophys 177:539-51 (1976) PMID:827976
Takamura Y and Kitayama Y. Purification and some properties of malonate decarboxylase from Pseudomonas ovalis: an oligomeric enzyme with bifunctional properties. Biochem Int 3:483-491 (1981)
